dolichyl-phosphate-mannose---protein mannosyltransferase
EC 2.4.1.109
Class: Transferases > Glycosyltransferases > Hexosyltransferases
Systematic name: dolichyl beta-D-mannosyl-phosphate:L-threonyl/L-seryl-[protein] O-D-mannosyltransferase (configuration-inverting)
Also called: dolichol phosphomannose-protein mannosyltransferase; protein O-D-mannosyltransferase; dolichyl-phosphate-D-mannose:protein O-D-mannosyltransferase; dolichyl-phosphate-mannose-protein mannosyltransferase; dolichyl-D-mannosyl-phosphate:protein O-D-mannosyltransferase

Reaction:
  (1) dolichyl beta-D-mannosyl phosphate + L-threonyl-[protein] = dolichyl phosphate + 3-O-(alpha-D-mannosyl)-L-threonyl-[protein]
  (2) dolichyl beta-D-mannosyl phosphate + L-seryl-[protein] = dolichyl phosphate + 3-O-(alpha-D-mannosyl)-L-seryl-[protein]

Reactions in KEGG:
  Dolichyl phosphate D-mannose + [Protein]-L-threonine <=> Dolichyl phosphate + 3-O-(alpha-D-Mannosyl)-L-threonyl-[protein] (R11399)
  Dolichyl phosphate D-mannose + [Protein]-L-serine <=> Dolichyl phosphate + 3-O-(alpha-D-Mannosyl)-L-serinyl-[protein] (R04072)
  Dolichyl phosphate D-mannose + [Protein]-L-serine <=> Dolichyl phosphate + G13027 (R07620)

Substrates:
  dolichyl beta-D-mannosyl phosphate; L-threonyl-[protein]; L-seryl-[protein]

Products:
  dolichyl phosphate; 3-O-(alpha-D-mannosyl)-L-threonyl-[protein]; 3-O-(alpha-D-mannosyl)-L-seryl-[protein]

Pathways:
  Other types of O-glycan biosynthesis (map00514)
  Mannose type O-glycan biosynthesis (map00515)
  Metabolic pathways (map01100)

Comment:
  The enzyme transfers mannosyl residues to the hydroxy group of serine or threonine residues, producing cell-wall mannoproteins. It acts only on long-chain alpha-dihydropolyprenyl derivatives, larger than C35.

Orthologs:
  dolichyl-phosphate-mannose-protein mannosyltransferase (TMEM260, K27244): human TMEM260
  dolichyl-phosphate-mannose-protein mannosyltransferase (POMT, pmt, K00728): human POMT1, POMT2; budding yeast PMT2, PMT5, PMT1, PMT7, PMT6, PMT4, PMT3

History:
  EC 2.4.1.109 created 1983, modified 2014

References:
  Babczinski P et al. Yeast mannosyl transferases requiring dolichyl phosphate and dolichyl phosphate mannose as substrate. Partial purification and characterization of the solubilized enzyme. Eur J Biochem 105:509-15 (1980) PMID:6989607
  Palamarczyk G et al. Specificity of solubilized yeast glycosyl transferases for polyprenyl derivatives. Eur J Biochem 105:517-23 (1980) PMID:6445267
